Benzo[a]pyrene-11,12-epoxide (cpd19552) in ModelSEED biochemistry

formula C20H12O, charge 0, mass 268.0; SMILES c1ccc2c3c4c(ccc5cccc(c54)C4OC34)cc2c1; InChIKey ISBWKKKMLFVMHH-UHFFFAOYSA-N

KEGG C18286

Formed in:
- O2 + Benzpyrene <=> Benzo[a]pyrene-11,12-epoxide (rxn16072, EC 1.14.-.-)
- Benzo[a]pyrene-trans-11,12-dihydrodiol => H2O + Benzo[a]pyrene-11,12-epoxide (rxn16073, EC 3.3.2.-)